OptFlux repository model iOD907: Carbon fixation pathways in prokaryotes and Citrate cycle (TCA cycle) and Propanoate metabolism
Organism: Kluyveromyces lactis NRRL Y-1140
1 reaction and 2 genes.

1. R00405 C4 (ATP+Succinate+CoA<=>ADP+Orthophosphate+Succinyl-CoA) (00852), EC 6.2.1.5
   C00010 CoA + C00002 ATP + C00042 Succinate ⇌ C00091 Succinyl-CoA + C00008 ADP + C00009 Orthophosphate  (mitochondrial)
   Genes: LSC2_KLULA_KLLA0A05478g and LSC1_KLULA_KLLA0E03235g
   KEGG R00405

Genes: LSC2_KLULA_KLLA0A05478g, LSC1_KLULA_KLLA0E03235g